Reaction: 1,2-Diacyl-sn-glycerol(16:1(9Z)/16:0) (MNXM1091520) + Phosphatidylethanolamine(16:1(9Z)/18:2(9Z,12Z)) (MNXM1093859) = Triacylglycerol (16:1(9Z)/16:0/18:2(9Z,12Z)) (MNXM1094192) + a 1-acyl-sn-glycero-3-phosphoethanolamine (n-C16:1) (MNXM6601)
Not balanced or not checked.
Compounds:
- 1,2-Diacyl-sn-glycerol(16:1(9Z)/16:0) (MNXM1091520; biggM:12dgr1619Z160)
- Phosphatidylethanolamine(16:1(9Z)/18:2(9Z,12Z)) (MNXM1093859; biggM:pe1619Z182n6)
- Triacylglycerol (16:1(9Z)/16:0/18:2(9Z,12Z)) (MNXM1094192; biggM:tag1619Z160182n6)
- a 1-acyl-sn-glycero-3-phosphoethanolamine (n-C16:1) (MNXM6601; metacycM:CPD0-2151), C21H42NO7P, charge 0, SMILES CCCCCCCCC=CCCCCCC(=O)OC[C@@H](O)COP(=O)([O-])OCC[NH3+]

The same reaction in each source database:
- BiGG: 1-Acyl-sn-glycero-3-phosphoethanolamine (n-C16:1) + Triacylglycerol (16:1(9Z)/16:0/18:2(9Z,12Z)) = 1,2-Diacyl-sn-glycerol(16:1(9Z)/16:0) + Phosphatidylethanolamine(16:1(9Z)/18:2(9Z,12Z))

Names: Phospholipid: diacylglycerol acyltransferase (16:1(9Z)/16:0/18:2(9Z,12Z))

Source identifiers: BiGG PLDAGAT_HDE_PALM_LNA_PE_11_c
MetaNetX MNXR161493
